Reaction: L-dehydroascorbic acid + H2O = H(+) + 2,3-dioxo-L-gulonate
Mass and charge balanced.
Compounds:
- L-dehydroascorbic acid (MNXM1108062; chebi:27956), C6H6O6, charge 0, SMILES O=C1O[C@H]([C@@H](O)CO)C(=O)C1=O
- H2O (WATER; mnx:WATER), H2O, charge 0, SMILES [H]O[H]
- H(+) (MNXM1; mnx:PROTON), H, charge 1, SMILES [H+]
- 2,3-dioxo-L-gulonate (MNXM741619; chebi:57441), C6H7O7, charge -1, SMILES O=C([O-])C(=O)C(=O)[C@H](O)[C@@H](O)CO

The same reaction in each source database:
- BiGG: 2,3-Dioxo-L-gulonate + H+ = H2O H2O + Dehydroascorbate
- BiGG: 2,3-Dioxo-L-gulonate = H2O H2O + Dehydroascorbate
- KEGG: Dehydroascorbate + H2O <=> (4R,5S)-4,5,6-Trihydroxy-2,3-dioxohexanoate
- ModelSEED: H2O + Dehydroascorbate = H+ + 2,3-Dioxo-L-gulonate
- VMH: Water + dehydroascorbide(1-) => h + (4R,5S)-4,5,6-trihydroxy-2,3-dioxohexanoate

Names: L-Dehydroascorbate lactonohydrolase; L-dehydroascorbate lactonohydrolase; R04785; gluconolactonase
EC numbers: 3.1.1.17 (gluconolactonase)
Source identifiers: BiGG DASCBH, BiGG DASCBH_cho, KEGG R04785, ModelSEED rxn03275, VMH DASCBH
MetaNetX MNXR97151
